Relations of Homo sapiens 5-O-phosphonato-alpha-D-ribofuranosyl diphosphate(5-) in Recon X, through Pathway Commons
These relations were computed from reaction records, so a cited paper may support only one of the underlying steps.

5-O-phosphonato-alpha-D-ribofuranosyl diphosphate(5-) is produced from adenosine 5'-monophosphate [PMID 692402, 6778226]; alpha-D-ribofuranose 5-phosphate; nicotinate D-ribonucleotide(2-) [PMID 17604275]; orotidine 5'-phosphate(3-) [PMID 3279416, 6574608, 6893554, 9042911].
5-O-phosphonato-alpha-D-ribofuranosyl diphosphate(5-) is used to produce 5-phospho-beta-D-ribosylaminium(1-) [PMID 762062, 4348202, 4726295, 8106516, 8380692, 9108165 and 1 more]; ATP(4-); IMP(2-) [PMID 3008106, 6300847, 6853490]; L-glutamate(1-) [PMID 762062, 4348202, 4726295, 8106516, 8380692, 9108165 and 1 more]; NMN(-) [PMID 19513556]; adenosine 5'-monophosphate [PMID 692402, 6778226, 14674717, 15196008]; alpha-D-ribofuranose 5-phosphate; guanosine 5'-monophosphate(2-) [PMID 3008106, 6300847, 6853490]; nicotinate D-ribonucleotide(2-) [PMID 17604275]; orotidine 5'-phosphate(3-) [PMID 3279416, 6574608, 6893554, 8631878, 9042911, 18184586].
5-O-phosphonato-alpha-D-ribofuranosyl diphosphate(5-) reacts with L-glutamine [PMID 8106516, 8380692, 9108165]; Nicotinate [PMID 17604275]; Nicotinic acid [PMID 17604275]; adenine [PMID 457664, 692402, 865583, 1746557, 3343350, 6778226 and 5 more]; adenosine 5'-monophosphate; guanine [PMID 1282899, 2738157, 3008106, 6300847, 6853490, 17454734 and 1 more]; hypoxanthine [PMID 1282899, 2738157, 3008106, 6300847, 6853490, 17454734 and 1 more]; nicotinamide [PMID 8289818, 19513556]; orotate [PMID 3279416, 6574608, 6893554, 8631878, 9042911, 18184586].